Complex: NCOR-HDAC3 complex
Species: Homo sapiens
Database: CORUM
Description: N-CoR-HDAC3 complex inhibits JNK activation through the associated GPS2 subunit and thus could potentially provide an alternative mechanism for hormone-mediated antagonism of AP-1 function.
Functions: nucleus; DNA topological change; protein deacetylation; JNK cascade; RNA biosynthetic process; negative regulation of DNA-templated transcription; chromosome organization
Purification: anti tag coimmunoprecipitation
Reference: PMID 11931768

Subunits (5):
- TBL1X (transducin beta like 1 X-linked): F-box-like/WD repeat-containing protein TBL1X
- HDAC3 (histone deacetylase 3): Histone deacetylase 3
- NCOR1 (nuclear receptor corepressor 1): Nuclear receptor corepressor 1
- TBL1XR1 (TBL1X/Y related 1): F-box-like/WD repeat-containing protein TBL1XR1
- GPS2 (G protein pathway suppressor 2): G protein pathway suppressor 2
